Pathway: glutathione biosynthesis
Organism: Pseudomonas aeruginosa (strain LESB58)

Class: Sulfur metabolism

Sub-pathway: glutathione from L-cysteine and L-glutamate
Step 1 of 2: Glutamate--cysteine ligase, gene gshA (PLES_55971), UniProt B7V3V0, EC 6.3.2.2
  L-cysteine + L-glutamate + ATP = gamma-L-glutamyl-L-cysteine + ADP + phosphate + H(+) [RHEA:13285]
  Evidence for the pathway: by sequence model
